Organism: Acetoanaerobium sticklandii (strain ATCC 12662 / DSM 519 / JCM 1433 / CCUG 9281 / NCIMB 10654 / HF) (Clostridium sticklandii)

Member: Cobalt transport protein CbiM, gene cbiM (CLOST_1668), UniProt E3PSD4
  Location: Cell membrane; Multi-pass membrane protein
  Function: Part of the energy-coupling factor (ECF) transporter complex CbiMNOQ involved in cobalt import.
  Evidence for the pathway: by sequence model

Pathway: adenosylcobalamin biosynthesis (cofactor biosynthesis) in Acetoanaerobium sticklandii (strain ATCC 12662 / DSM 519 / JCM 1433 / CCUG 9281 / NCIMB 10654 / HF) (Clostridium sticklandii).
